Caption: Schematic figure for PTS-mediated signaling pathways. PTS induces anticancer effect through an arrest of the cell cycle at G1 phase and apoptosis via down-regulation of Mcl-1 and up-regulation of both Bak- and PUMA which induce mitochondrial dysfunction in CRPC cells. Furthermore, both Akt-dependent and -independent mTOR/p70S6K pathway are involved in PTS-mediated pathways. Disturbance of lipid raft and cholesterol contents may, at least partly, explain the dissociation and inactivation of Akt, mTOR, and p70S6K in CRPC cells.
Paper: Para-Toluenesulfonamide Induces Anti-tumor Activity Through Akt-Dependent and -Independent mTOR/p70S6K Pathway: Roles of Lipid Raft and Cholesterol Contents. Jui-Ling Hsu, et al. Front Pharmacol. 2018;9:1223. PMC6282052, F8
Pathway figure: Schematic figure for PTS-mediated signaling pathways
